O-methyl-4-O-[2-O-methyl-alpha-L-fucopyranosyl-(1->3)-alpha-L-rhamnopyranosyl-(1->3)-2-O-methyl-alpha-L-rhamnopyranosyl]-hydroxybenzoate (cpd34987) in ModelSEED biochemistry

formula C28H42O15, charge 0, mass 618.631; SMILES COC(=O)c1ccc(O[C@@H]2O[C@@H](C)[C@H](O)[C@@H](O[C@@H]3O[C@@H](C)[C@H](O)[C@@H](O[C@@H]4O[C@@H](C)[C@@H](O)[C@@H](O)[C@@H]4OC)[C@H]3O)[C@H]2OC)cc1; InChIKey LPVDUZISXSXHBM-DMGADHFWSA-N

MetaCyc CPD-18686

Formed in:
- S-Adenosyl-L-methionine + O-methyl-4-O-[alpha-L-fucopyranosyl-(1->3)-alpha-L-rhamnopyranosyl-(1->3)-2-O-methyl-alpha-L-rhamnopyranosyl]-hydroxybenzoate <=> S-Adenosyl-homocysteine + H+ + O-methyl-4-O-[2-O-methyl-alpha-L-fucopyranosyl-(1->3)-alpha-L-rhamnopyranosyl-(1->3)-2-O-methyl-alpha-L-rhamnopyranosyl]-hydroxybenzoate (rxn42437, EC 2.1.1.M14)
Consumed in:
- S-Adenosyl-L-methionine + O-methyl-4-O-[2-O-methyl-alpha-L-fucopyranosyl-(1->3)-alpha-L-rhamnopyranosyl-(1->3)-2-O-methyl-alpha-L-rhamnopyranosyl]-hydroxybenzoate <=> S-Adenosyl-homocysteine + H+ + O-methyl-4-O-[2,4-di-O-methyl-alpha-L-fucopyranosyl-(1->3)-alpha-L-rhamnopyranosyl-(1->3)-2-O-methyl-alpha-L-rhamnopyranosyl]-hydroxybenzoate (rxn48450)